PRDM16: innate immunity interactions
Curated in InnateDB. Organism: Homo sapiens.

PRDM16 interacts with SKI (physical association). anti tag coimmunoprecipitation, fibroblast, kidney, PMID 20661427; anti bait coimmunoprecipitation, gastric adenocarcinoma cell line, PMID 20661427; affinity chromatography technology, PMID 19049980
PRDM16 interacts with SMAD2 (physical association). anti tag coimmunoprecipitation, fibroblast, kidney, PMID 20661427; affinity chromatography technology, PMID 19049980
PRDM16 interacts with SMAD3 (physical association). anti tag coimmunoprecipitation, fibroblast, kidney, PMID 20661427; anti tag coimmunoprecipitation, fibroblast, kidney, PMID 19049980; affinity chromatography technology, PMID 19049980